Relations of Homo sapiens FALEC in Comparative Toxicogenomics Database, through Pathway Commons

FALEC is affected by Lactic Acid [PMID 30851411]; S-(1,2-dichlorovinyl)-L-cysteine [PMID 35811015]; propofol [PMID 35238236].